Curated chemical-gene interactions, Comparative Toxicogenomics Database
Organism: Rattus norvegicus

Interactions in context:
- TNF results in increased activity of the compound (PMID 15086448)

Effects on cell and tissue processes:
- the compound results in increased negative regulation of heart rate, in Heart (PMID 24842837)
- Dihydro-beta-Erythroidine inhibits the reaction [the compound results in increased positive regulation of monoatomic ion transmembrane transport], in Ganglia, Spinal, Neurons, Cells, Cultured (PMID 11600638)
- [Dihydro-beta-Erythroidine results in decreased activity of [CHRNA4 protein binds to CHRNB2 protein]] inhibits the reaction [the compound results in increased positive regulation of monoatomic ion transmembrane transport], in Ganglia, Spinal, Neurons, Cells, Cultured (PMID 11600638)
- the compound results in increased positive regulation of monoatomic ion transmembrane transport, in Ganglia, Spinal, Neurons, Cells, Cultured (PMID 11600638)
- the compound results in increased positive regulation of systemic arterial blood pressure, in Arteries (PMID 24842837)

Compound: Dimethylphenylpiperazinium Iodide (MeSH D004246)
